DUX4
Type: protein
Organism: Homo sapiens
Identifier: Q9UBX2
Protein name: Double homeobox protein 4

Targets:
1. DUX4 increases the expression of HEY1 by transcriptional regulation (indirect). PMID 24278031
2. DUX4 increases the expression of PITX1 by transcriptional regulation. PMID 17984056